Curated chemical-gene interactions, Comparative Toxicogenomics Database
Organism: Xenopus laevis

Interactions in context:
- the compound inhibits the reaction [[6-fluorotestosterone co-treated with Norgestrel] binds to and results in increased activity of AR.L protein] (PMID 33049310)
- the compound binds to and affects the activity of ESR2.L protein (PMID 33049310)
- the compound inhibits the reaction [Triiodothyronine binds to THR protein] (PMID 15590892)
- the compound inhibits the reaction [Triiodothyronine results in increased expression of THR mRNA] (PMID 15590892)
- the compound binds to and results in increased activity of THRA.L protein (PMID 33049310)
- the compound inhibits the reaction [Triiodothyronine binds to TTR protein] (PMID 15590892)

Compound: 2,4,6-triiodophenol (MeSH C066859)
